Biosynthesis of lydicamycin in Streptomyces sp. ID38640

Organism: Streptomyces sp. ID38640 (NCBI taxon 1265399)
Biosynthetic class: NRPS, Type I; PKS, Type I
Locus: MG459168.1
Annotation: completeness complete, quality questionable.

Compounds
- lydicamycin: C47H74N4O10, 854.5405 Da; SMILES CC1=CC2C(CCC(C2O)O)C(C1CCC(C)C(/C(=C/CC(/C=C/C(C)C(/C=C/CC(/C(=C/CC(CC3CCCN3C(=N)N)O)/C)O)O)O)/C)O)(C)/C(=C\4/C(=O)CNC4=O)/O; bioactivity: antibacterial, antifungal; structure evidence: NMR; Mass spectrometry; database ids pubchem:90469739, chemspider:4943765

Genes, in cluster order
- AVV61973.1 (929 aa, + strand): response regulator. role: regulation
- AVV61974.1 (274 aa, - strand): hypothetical protein
- AVV61975.1 (632 aa, + strand): putative signal transduction histidine kinase. role: regulation
- AVV61976.1 (218 aa, + strand): LuxR family DNA-binding response regulator. role: regulation
- AVV61977.1 (336 aa, - strand): malonyl CoA-acyl carrier protein transacylase. role: scaffold biosynthesis; domain order PKS_AT
- AVV61978.1 (123 aa, - strand): putative secreted protein
- AVV61979.1 (3597 aa, + strand): beta-ketoacyl synthase. role: scaffold biosynthesis; domain order PKS_Docking_Nterm - PKS_KS(Modular-KS) - PKS_AT - PKS_DH - PKS_KR - PKS_PP - PKS_KS(Modular-KS) - PKS_AT - PKS_DH - PKS_KR - PKS_PP - PKS_Docking_Cterm
- AVV61980.1 (7066 aa, + strand): type I modular PKS. role: scaffold biosynthesis; domain order PKS_Docking_Nterm - PKS_KS(Modular-KS) - PKS_AT - PKS_DH - PKS_KR - PKS_PP - PKS_KS(Modular-KS) - PKS_AT - PKS_DH - PKS_KR - PKS_PP - PKS_KS(Modular-KS) - PKS_AT - PKS_DH - PKS_KR - PKS_PP - PKS_KS(Modular-KS) - PKS_AT - PKS_DH - PKS_KR - ACP - PKS_Docking_Cterm
- AVV61981.1 (3567 aa, + strand): type I modular PKS. role: scaffold biosynthesis; domain order PKS_Docking_Nterm - PKS_KS(Modular-KS) - PKS_AT - PKS_DH - PKS_KR - PKS_PP - PKS_KS(Modular-KS) - PKS_AT - PKS_DH - PKS_KR - ACP - PKS_Docking_Cterm
- AVV61982.1 (1843 aa, + strand): type I modular PKS. role: scaffold biosynthesis; domain order PKS_Docking_Nterm - PKS_KS(Modular-KS) - PKS_AT - PKS_DH - PKS_KR - PKS_PP - PKS_Docking_Cterm
- AVV61983.1 (5712 aa, + strand): type I modular polyketide synthase. role: scaffold biosynthesis; domain order PKS_KS(Modular-KS) - PKS_AT - PKS_DH - PKS_ER - PKS_KR - PKS_PP - PKS_KS(Modular-KS) - PKS_AT - PKS_DH - PKS_KR - PKS_PP - PKS_KS(Modular-KS) - PKS_AT - PKS_DH - PKS_KR - PKS_PP - PKS_Docking_Cterm
- AVV61984.1 (3655 aa, + strand): type I modular polyketide synthase. role: scaffold biosynthesis; domain order PKS_Docking_Nterm - PKS_KS(Modular-KS) - PKS_AT - PKS_KR - PKS_PP - PKS_KS(Modular-KS) - PKS_AT - PKS_DH - PKS_ER - PKS_KR - ACP - PKS_Docking_Cterm
- AVV61985.1 (3265 aa, + strand): beta-ketoacyl synthase. role: scaffold biosynthesis; domain order PKS_Docking_Nterm - PKS_KS(Modular-KS) - PKS_AT - PKS_DH - PKS_KR - PKS_PP - PKS_KS(Modular-KS) - PKS_AT - PKS_KR - PKS_PP
- AVV61986.1 (270 aa, + strand): hypothetical protein
- AVV61987.1 (1031 aa, + strand): putative non-ribosomal peptide synthetase. role: scaffold biosynthesis; domain order Condensation_LCL - AMP-binding - PCP
- AVV61988.1 (300 aa, + strand): hypothetical protein
- AVV61989.1 (1923 aa, + strand): beta-ketoacyl synthase. role: scaffold biosynthesis; domain order PKS_PP - PKS_KS(Modular-KS) - PKS_AT - PKS_DH - PKS_KR - PKS_PP - PKS_Docking_Cterm
- AVV61990.1 (429 aa, - strand): cytochrome P450. role: scaffold biosynthesis; domains p450
- AVV61991.1 (30 aa, + strand): hypothetical protein
- AVV61992.1 (259 aa, + strand): putative membrane protein
- AVV61993.1 (253 aa, + strand): biosynthesis thioesterase. role: scaffold biosynthesis; domain order Thioesterase
- AVV61994.1 (551 aa, - strand): amine oxidase. role: scaffold biosynthesis
- AVV61995.1 (344 aa, + strand): AsnC family transcriptional regulator. role: regulation
- AVV61996.1 (486 aa, - strand): amidase. predicted role: biosynthetic, additional
- AVV61997.1 (517 aa, - strand): AbgT transporter. role: transport

Assembly line
Module 1 on AVV61979.1 (PKS modular): ketosynthase - acyltransferase - dehydratase - ketoreductase - ACP
Module 2 on AVV61979.1 (PKS modular): ketosynthase - acyltransferase - dehydratase - ketoreductase - ACP
Module 3 on AVV61980.1 (PKS modular): ketosynthase - acyltransferase - dehydratase - ketoreductase - ACP
Module 4 on AVV61980.1 (PKS modular): ketosynthase - acyltransferase - dehydratase - ketoreductase - ACP
Module 5 on AVV61980.1 (PKS modular): ketosynthase - acyltransferase - dehydratase - ketoreductase - ACP
Module 6 on AVV61980.1 (PKS modular): ketosynthase - acyltransferase - dehydratase - ketoreductase - ACP
Module 7 on AVV61981.1 (PKS modular): ketosynthase - acyltransferase - dehydratase - ketoreductase - ACP
Module 8 on AVV61981.1 (PKS modular): ketosynthase - acyltransferase - dehydratase - ketoreductase - ACP
Module 9 on AVV61982.1 (PKS modular): ketosynthase - acyltransferase - dehydratase - ketoreductase - ACP
Module 10 on AVV61983.1 (PKS modular): ketosynthase - acyltransferase - dehydratase - enoylreductase - ketoreductase - ACP
Module 11 on AVV61983.1 (PKS modular): ketosynthase - acyltransferase - dehydratase - ketoreductase - ACP
Module 12 on AVV61983.1 (PKS modular): ketosynthase - acyltransferase - dehydratase - ketoreductase - ACP
Module 13 on AVV61984.1 (PKS modular): ketosynthase - acyltransferase - ketoreductase - ACP
Module 14 on AVV61984.1 (PKS modular): ketosynthase - acyltransferase - dehydratase - enoylreductase - ketoreductase - ACP
Module 15 on AVV61985.1 (PKS modular): ketosynthase - acyltransferase - dehydratase - ketoreductase - ACP
Module 16 on AVV61985.1 (PKS modular): ketosynthase - acyltransferase - ketoreductase - ACP
Module 17 on AVV61987.1 (NRPS type1): condensation (LCL) - adenylation selecting glycine [Sequence-based prediction]
Module 18 on AVV61989.1 (PKS modular): ketosynthase - acyltransferase - dehydratase - ketoreductase - ACP - ACP

References: doi:10.1016/j.chembiol.2018.02.008